A KEGG ortholog group

## Pathways
- Ribosome biogenesis in eukaryotes (map03008)

## Functional classification
- KEGG Orthology (KO) > Brite Hierarchies > Protein families: genetic information processing > Ribosome biogenesis
- KEGG Orthology (KO) > Brite Hierarchies > Protein families: genetic information processing > Transfer RNA biogenesis
- KEGG Orthology (KO) > Brite Hierarchies > Protein families: genetic information processing > Mitochondrial biogenesis
- Enzymes > 3. Hydrolases > 3.1  Acting on ester bonds > 3.1.26  Endoribonucleases producing 5'-phosphomonoesters > 3.1.26.5  ribonuclease P
- Ribosome biogenesis > Eukaryotic type > Pre-60S particles > RNases > RNase MRP
- Transfer RNA biogenesis > Eukaryotic type > 5'processing factors > Ribonucrease P
- Mitochondrial biogenesis > Mitochondrial DNA transcription, translation, and replication factors > Mitochondrial transcription and translation factors > RNase MRP

The ortholog described above: ribonuclease P/MRP protein subunit POP6
KEGG ortholog K14524
Symbol: POP6
EC: 3.1.26.5

## Genes in model organisms
- Saccharomyces cerevisiae (budding yeast): POP6

## Cross-references
- GO: 0004526

## References
- Chamberlain JR et al. Purification and characterization of the nuclear RNase P holoenzyme complex reveals extensive subunit overlap with RNase MRP. Genes Dev 12:1678-90 (1998) PMID:9620854
